SETDB1 (Homo sapiens): relations recorded in PhosphoSitePlus

SETDB1 has its phosphorylation controlled by CDK2 [PMID 18220336, 18669648, 18847512, 19053530, 19276368, 19651622 and 24 more].